End of the repair process
Signalling relations curated in SPIKE. Organism: Homo sapiens.

Upstream: ssDNA activates (+) End of the repair process [Iyer 2006, PMID 16464007]
Upstream: SSB activates (+) End of the repair process [McCullough 1999, PMID 10872450]
Downstream: End of the repair process activates (+) Intact DNA [McKinnon 2007, PMID 17887919]
Interacts with: LIG4 [PMID 17887919]; Damage processing [PMID 15964833]